Pathway figure: Biosynthesis of ethylene and metabolism of ethylene precursors
Paper: Producing the Ethylene Signal: Regulation and Diversification of Ethylene Biosynthetic Enzymes. Matthew A. Booker, et al. Plant Physiol. 2015 Sep;169(1):42-50. PMC4577410, F1

Caption: Biosynthesis of ethylene and metabolism of ethylene precursors. The core pathway is shown in blue, with additional enzyme activities (italics) and reaction products indicated. Dashed lines indicate additional enzymatic steps.
